Reaction: water (CHEBI:15377) + dipeptide zwitterion (CHEBI:90799) => L-alpha-amino acid zwitterion (CHEBI:59869) + L-alpha-amino acid zwitterion (CHEBI:59869)

Mechanism proposal 1 (rating 3 of 3): A zinc-activated water molecule, deprotonated by glutamate, attacks the carbonyl carbon of the substrate. The tetrahedral oxyanion transition state is stabilised by one of the zinc ions. The transition state collapses, breaking the peptide bond, and the leaving group is protonated by the glutamate residue, returning the enzyme to its native state.
Step 1. Glu151 deprotonates the zinc activated water molecule.
Step 2. The activated hydroxide attacks the peptide carbonyl in a nucleophilic addition.
Step 3. The oxyanion initiates an elimination that cleaves the peptide bond and releases the protein's new N-terminal amino acid, which protonates from Glu151, and the amino acid product.
Chemical components: bimolecular nucleophilic addition, intermediate terminated, overall product formed, native state of enzyme regenerated, rate-determining step, unimolecular elimination by the conjugate base, intermediate collapse, overall reactant used, intermediate formation, proton transfer
References: (PMID:12176384); (PMID:16596389); (PMID:11401547); (PMID:9100023); (PMID:18247603)

Catalytic residues:
- His362 (His256 in PDB 1lok chain A, CATH 3.40.630.10): metal ligand
- Glu257 (Glu151 in PDB 1lok chain A, CATH 3.40.630.10): hydrogen bond acceptor, hydrogen bond donor, proton acceptor, proton donor
- Asp223 (Asp117 in PDB 1lok chain A, CATH 3.40.630.10): metal ligand
- Asp285 (Asp179 in PDB 1lok chain A, CATH 3.40.630.10): metal ligand
- His203 (His97 in PDB 1lok chain A, CATH 3.40.630.10): metal ligand
- Glu258 (Glu152 in PDB 1lok chain A, CATH 3.40.630.10): metal ligand

The enzyme is bacterial leucyl aminopeptidase (EC 3.4.11.10), M-CSA entry 167. Reference protein:  (Q01693) of Vibrio proteolyticus (Aeromonas proteolytica).
Aminopeptidases catalyse the hydrolysis of a wide range of N-terminal amino acid residues from proteins and polypeptides. These enzymes have a broad substrate specificity and are widely distributed in bacteria, yeast, plant and animal tissues. Functions of aminopeptidases include protein maturation, protein degradation, hormone level regulation and cell cycle control. Since aminopeptidase activity has been reported on the surface of tumour cells, they are very likely key players in tumour growth and metastatic proliferation.
